Organism: Streptococcus pyogenes serotype M2 (strain MGAS10270)

Member: Formate--tetrahydrofolate ligase 1, gene fhs1 (MGAS10270_Spy1041), UniProt Q1JGN8, EC 6.3.4.3
  (6S)-5,6,7,8-tetrahydrofolate + formate + ATP = (6R)-10-formyltetrahydrofolate + ADP + phosphate [RHEA:20221]
  Evidence for the pathway: by sequence model
Member: Formate--tetrahydrofolate ligase 2, gene fhs2 (MGAS10270_Spy1840), UniProt Q1JEK4, EC 6.3.4.3
  (6S)-5,6,7,8-tetrahydrofolate + formate + ATP = (6R)-10-formyltetrahydrofolate + ADP + phosphate [RHEA:20221]
  Evidence for the pathway: by sequence model
Member: Bifunctional protein FolD, gene folD (MGAS10270_Spy1250), UniProt Q1JG29, EC 1.5.1.5, 3.5.4.9
  (6R)-5,10-methylene-5,6,7,8-tetrahydrofolate + NADP(+) = (6R)-5,10-methenyltetrahydrofolate + NADPH [RHEA:22812]
  (6R)-5,10-methenyltetrahydrofolate + H2O = (6R)-10-formyltetrahydrofolate + H(+) [RHEA:23700]
  Function: Catalyzes the oxidation of 5,10-methylenetetrahydrofolate to 5,10-methenyltetrahydrofolate and then the hydrolysis of 5,10-methenyltetrahydrofolate to 10-formyltetrahydrofolate.
  Evidence for the pathway: by sequence model
Member: Serine hydroxymethyltransferase, gene glyA (MGAS10270_Spy0981), UniProt Q1JGU8, EC 2.1.2.1
  (6R)-5,10-methylene-5,6,7,8-tetrahydrofolate + glycine + H2O = (6S)-5,6,7,8-tetrahydrofolate + L-serine [RHEA:15481]
  Cofactors: pyridoxal 5'-phosphate
  Location: Cytoplasm
  Evidence for the pathway: by sequence model

Pathway: tetrahydrofolate interconversion (one-carbon metabolism) in Streptococcus pyogenes serotype M2 (strain MGAS10270).
